Reaction: a reduced flavin (MNXM728238) + O2 (MNXM735438) + 19-hydroxyandrost-4-ene-3,17-dione (MNXM90384) = an oxidized flavin (MNXM729100) + 19-oxo-androst-4-ene-3,17-dione (MNXM733932) + 2 H2O (WATER)
Not balanced or not checked.
Compounds:
- a reduced flavin (MNXM728238; chebi:62787), C12H11N4O2*, charge 0, SMILES [*]N1C2=CC(C)=C(C)C=C2NC2=C1NC(=O)NC2=O
- O2 (MNXM735438; chebi:15379), O2, charge 0, SMILES O=O
- 19-hydroxyandrost-4-ene-3,17-dione (MNXM90384; chebi:27576), C19H26O3, charge 0, SMILES C[C@]12CC[C@H]3[C@@H](CCC4=CC(=O)CC[C@@]43CO)[C@@H]1CCC2=O
- an oxidized flavin (MNXM729100; chebi:60531), C12H8N4O2*, charge -1, SMILES [*]N1C2=CC(C)=C(C)C=C2N=C2C(=O)[N-]C(=O)N=C21
- 19-oxo-androst-4-ene-3,17-dione (MNXM733932; chebi:799), C19H24O3, charge 0, SMILES C[C@]12CC[C@H]3[C@@H](CCC4=CC(=O)CC[C@@]43C=O)[C@@H]1CCC2=O
- H2O (WATER; mnx:WATER), H2O, charge 0, SMILES [H]O[H]

The same reaction in each source database:
- MetaCyc: 19-hydroxyandrostenedione + a reduced [NADPH-hemoprotein reductase] + dioxygen => 19-oxoandrostenedione + an oxidized [NADPH-hemoprotein reductase] + 2 H2O

Names: 19-hydroxyandrostendione 19-dehydrogenase

Source identifiers: MetaCyc RXN66-345
MetaNetX MNXR123725
